One subsystem of Zhuang2011 - Ecoli FBA with membrane economics (BioModels MODEL1105030000), a genome-scale metabolic model of Escherichia coli: 2 reactions and 4 genes.

1. glutamine synthetase, EC 6.3.1.2
   ATP + L-Glutamate + Ammonium -> ADP + L-Glutamine + H + Phosphate  (cytoplasm)
   Genes: glnA [b3870] or puuA [b1297]

2. glutamate synthase NADPH, EC 1.4.1.13
   2-Oxoglutarate + L-Glutamine + H + Nicotinamide-adenine-dinucleotide-phosphate--reduced -> 2 L-Glutamate + Nicotinamide-adenine-dinucleotide-phosphate  (cytoplasm)
   Genes: gltB [b3212] and gltD [b3213]

Genes: glnA, puuA, gltB, gltD

Subsystem: Glutamate metabolism